Dipicolinate (cpd15596) in ModelSEED biochemistry

formula C7H3NO4, charge -2, mass 165.0; SMILES O=C([O-])c1cccc(C(=O)[O-])n1; InChIKey WJJMNDUMQPNECX-UHFFFAOYSA-L

Synonyms: 2,6-pyridine dicarboxylate; DPAC; dipicolinic acid; pyridine-2,6-dicarboxylate; pyridine-dicarboxylate

MetaCyc CPD-4841; ChEBI 36167

Formed in:
- NAD + Dihydrodipicolinate <=> NADH + H+ + Dipicolinate (rxn10061)
- 1,4-dihydrodipicolinate => 3 H+ + Dipicolinate (rxn24066)
- Acceptor + 1,4-dihydrodipicolinate <=> Dipicolinate + Donor-H2 (rxn42089)
- NADP + Dihydrodipicolinate <=> NADPH + H+ + Dipicolinate (rxn52402)
- NAD + (2S,4S)-4-Hydroxy-2,3,4,5-tetrahydrodipicolinate => H2O + NADH + H+ + Dipicolinate (rxn57328)
- 2,3-dihydroxypicolinate => Dipicolinate (rxn59423)
Consumed in:
- 4 H2O + H+ + Dipicolinate => 2 CO2 + NH3 + Acetate + Propionate (rxn59443)